Pathway: peptidoglycan biosynthesis
Organism: Clostridium perfringens (strain SM101 / Type A)

Class: Cell wall biogenesis

Member: D-alanine--D-alanine ligase, gene ddl (CPR_1312), UniProt Q0STC3, EC 6.3.2.4
  2 D-alanine + ATP = D-alanyl-D-alanine + ADP + phosphate + H(+) [RHEA:11224]
  Cofactors: Mg(2+), Mn(2+)
  Location: Cytoplasm
  Function: Cell wall formation.
  Evidence for the pathway: by sequence model
Member: Phospho-N-acetylmuramoyl-pentapeptide-transferase, gene mraY (CPR_1828), UniProt Q0SRW4, EC 2.7.8.13
  UDP-N-acetyl-alpha-D-muramoyl-L-alanyl-gamma-D-glutamyl-meso-2,6-diaminopimeloyl-D-alanyl-D-alanine + di-trans,octa-cis-undecaprenyl phosphate = di-trans,octa-cis-undecaprenyl diphospho-N-acetyl-alpha-D-muramoyl-L-alanyl-D-glutamyl-meso-2,6-diaminopimeloyl-D-alanyl-D-alanine + UMP [RHEA:28386]
  Cofactors: Mg(2+)
  Location: Cell membrane; Multi-pass membrane protein
  Function: Catalyzes the initial step of the lipid cycle reactions in the biosynthesis of the cell wall peptidoglycan: transfers peptidoglycan precursor phospho-MurNAc-pentapeptide from UDP-MurNAc-pentapeptide onto the lipid carrier undecaprenyl phosphate, yielding undecaprenyl-pyrophosphoryl-MurNAc-pentapeptide, known as lipid I.
  Evidence for the pathway: by sequence model
Member: UDP-N-acetylenolpyruvoylglucosamine reductase, gene murB (CPR_0334), UniProt Q0SW37, EC 1.3.1.98
  UDP-N-acetyl-alpha-D-muramate + NADP(+) = UDP-N-acetyl-3-O-(1-carboxyvinyl)-alpha-D-glucosamine + NADPH + H(+) [RHEA:12248]
  Cofactors: FAD
  Location: Cytoplasm
  Function: Cell wall formation.
  Evidence for the pathway: by sequence model
Member: UDP-N-acetylmuramate--L-alanine ligase, gene murC (CPR_2502), UniProt Q0SQ58, EC 6.3.2.8
  UDP-N-acetyl-alpha-D-muramate + L-alanine + ATP = UDP-N-acetyl-alpha-D-muramoyl-L-alanine + ADP + phosphate + H(+) [RHEA:23372]
  Location: Cytoplasm
  Function: Cell wall formation.
  Evidence for the pathway: by sequence model
Member: UDP-N-acetylmuramoylalanine--D-glutamate ligase, gene murD (CPR_2461), UniProt Q0SQ91, EC 6.3.2.9
  UDP-N-acetyl-alpha-D-muramoyl-L-alanine + D-glutamate + ATP = UDP-N-acetyl-alpha-D-muramoyl-L-alanyl-D-glutamate + ADP + phosphate + H(+) [RHEA:16429]
  Location: Cytoplasm
  Evidence for the pathway: by sequence model
Member: UDP-N-acetylglucosamine--N-acetylmuramyl-(pentapeptide) pyrophosphoryl-undecaprenol N-acetylglucosamine transferase, gene murG (CPR_2034), UniProt Q0SRB4, EC 2.4.1.227
  di-trans,octa-cis-undecaprenyl diphospho-N-acetyl-alpha-D-muramoyl-L-alanyl-D-glutamyl-meso-2,6-diaminopimeloyl-D-alanyl-D-alanine + UDP-N-acetyl-alpha-D-glucosamine = di-trans,octa-cis-undecaprenyl diphospho-[N-acetyl-alpha-D-glucosaminyl-(1->4)]-N-acetyl-alpha-D-muramoyl-L-alanyl-D-glutamyl-meso-2,6-diaminopimeloyl-D-alanyl-D-alanine + UDP + H(+) [RHEA:31227]
  Location: Cell membrane; Peripheral membrane protein; Cytoplasmic side
  Evidence for the pathway: by sequence model
Member: Glutamate racemase, gene murI (CPR_2572), UniProt Q0SPY8, EC 5.1.1.3
  L-glutamate = D-glutamate [RHEA:12813]
  Function: Provides the (R)-glutamate required for cell wall biosynthesis.
  Evidence for the pathway: by sequence model
Member: Penicillin-binding protein 1A, gene pbpA (CPR_1930), UniProt Q0SRL7, EC 2.4.99.28, 3.4.16.4
  [GlcNAc-(1->4)-Mur2Ac(oyl-L-Ala-gamma-D-Glu-L-Lys-D-Ala-D-Ala)](n)-di-trans,octa-cis-undecaprenyl diphosphate + beta-D-GlcNAc-(1->4)-Mur2Ac(oyl-L-Ala-gamma-D-Glu-L-Lys-D-Ala-D-Ala)-di-trans,octa-cis-undecaprenyl diphosphate = [GlcNAc-(1->4)-Mur2Ac(oyl-L-Ala-gamma-D-Glu-L-Lys-D-Ala-D-Ala)](n+1)-di-trans,octa-cis-undecaprenyl diphosphate + di-trans,octa-cis-undecaprenyl diphosphate + H(+) [RHEA:23708]
  Preferential cleavage: (Ac)2-L-Lys-D-Ala-|-D-Ala. Also transpeptidation of peptidyl-alanyl moieties that are N-acyl substituents of D-alanine.
  Location: Cell membrane; Single-pass type II membrane protein
  Function: Cell wall formation. Synthesis of cross-linked peptidoglycan from the lipid intermediates. The enzyme has a penicillin-insensitive transglycosylase N-terminal domain (formation of linear glycan strands) and a penicillin-sensitive transpeptidase C-terminal domain (cross-linking of the peptide subunits).
